MNXR150658: ent-isokaurene,[reduced NADPH---hemoprotein reductase]:oxygen oxidoreductase

Reaction: ent-isokaurene (MNXM2822) + [Reduced NADPH---hemoprotein reductase] (MNXM728239) + O2 (MNXM735438) = ent-2alpha-hydroxyisokaurene (MNXM5737) + [Oxidized NADPH---hemoprotein reductase] (MNXM729103) + H2O (WATER)
Not balanced or not checked.
Compounds:
- ent-isokaurene (MNXM2822; chebi:50783), C20H32, charge 0, SMILES CC1=C[C@@]23CC[C@@H]4C(C)(C)CCC[C@@]4(C)[C@@H]2CC[C@@H]1C3
- [Reduced NADPH---hemoprotein reductase] (MNXM728239; keggC:C03024)
- O2 (MNXM735438; chebi:15379), O2, charge 0, SMILES O=O
- ent-2alpha-hydroxyisokaurene (MNXM5737; chebi:63642), C20H32O, charge 0, SMILES CC1=C[C@@]23CC[C@@H]4C(C)(C)C[C@@H](O)C[C@@]4(C)[C@@H]2CC[C@@H]1C3
- [Oxidized NADPH---hemoprotein reductase] (MNXM729103; keggC:C03161)
- H2O (WATER; mnx:WATER), H2O, charge 0, SMILES [H]O[H]
EC numbers: 1.14.14.76 (ent-isokaurene C2/C3-hydroxylase)

The same reaction in each source database:
- KEGG R09861 (ent-isokaurene,[reduced NADPH---hemoprotein reductase]:oxygen oxidoreductase): ent-Isokaurene + Oxygen + [Reduced NADPH---hemoprotein reductase] <=> ent-2alpha-Hydroxyisokaurene + H2O + [Oxidized NADPH---hemoprotein reductase]
